Organism: Homo sapiens

Regulation collected from pathway and interaction resources:
AR (Androgen receptor) induces transcription of [this gene product] [ExTRI, GEREDB, TRRUST, DoRothEA confidence D; PMID 12539223, 18247401]
E2F4 (Transcription factor E2F4) regulates transcription of [this gene product] [HTRIdb; PMID 17531812]
NFATC1 (Nuclear factor of activated T-cells, cytoplasmic 1) induces transcription of [this gene product] [PAZAR, TFactS; PMID 12850144]
Small molecules without a cited paper, each acts on [this gene product]: 126941, 148124, 667490 [CancerDrugsDB]

Intercellular roles and location: cell surface, cell surface enzyme, extracellular, intracellular, plasma membrane, receptor, transmembrane, transmembrane predicted

Target: FOLH1
Identifier: Q04609
Protein name: Glutamate carboxypeptidase 2